Ortholog: transferrin receptor protein 2
KEGG ortholog K23910
Symbol: TFR2

[Pathways]
* TGF-beta signaling pathway (map04350)

[Diseases]
* Hemochromatosis (H00211)

[Functional classification]
* KEGG Orthology (KO) > Brite Hierarchies > Protein families: metabolism > Peptidases and inhibitors
* Peptidases and inhibitors > Metallo peptidases > Family M28: aminopeptidase Y family

[Genes in model organisms]
* Homo sapiens (human): TFR2
* Mus musculus (house mouse): Tfr2
* Rattus norvegicus (rat): Tfr2
* Danio rerio (zebrafish): tfr2

[Cross-references]
* GO: 0004998
* TC: 9.B.229.1.2

[References]
* Kawabata H et al. Molecular cloning of transferrin receptor 2. A new member of the transferrin receptor-like family. J Biol Chem 274:20826-32 (1999) doi:10.1074/jbc.274.30.20826
